Na+-translocating NADH:quinone oxidoreductase subunit Nqr5 (nqrE, PA2995)

Organism: Pseudomonas aeruginosa PAO1
Location: Cytoplasmic Membrane
General function: respiratory electron transport chain, oxidation-reduction process
Specific function: oxidoreductase activity, acting on NAD(P)H, quinone or similar compound as acceptor

Gene Ontology:
Component: Gram-negative-bacterium-type cell wall; integral component of membrane; membrane
Function: oxidoreductase activity, acting on NAD(P)H, quinone or similar compound as acceptor
Process: respiratory electron transport chain; oxidation-reduction process